One lipid class (a kind of Fatty acyls and derivatives), from SwissLipids.
SMILES: C[N+](C)(C)C[C@@H](CC([O-])=O)OC([*])=O

Name of this entry: Fatty acyl-carnitines.